Reaction: 2 propanoyl-CoA (MNXM1364266) = CoA (MNXM727276) + 2-Methyl-3-Oxo-Valeryl Coenzyme A (MNXM744417)
Mass and charge balanced.
Compounds:
- propanoyl-CoA (MNXM1364266; chebi:57392), C24H36N7O17P3S, charge -4, SMILES CCC(=O)SCCNC(=O)CCNC(=O)[C@H](O)C(C)(C)COP(=O)([O-])OP(=O)([O-])OC[C@H]1O[C@@H](N2C=NC3=C2N=CN=C3N)[C@H](O)[C@@H]1OP(=O)([O-])[O-]
- CoA (MNXM727276; chebi:57287), C21H32N7O16P3S, charge -4, SMILES CC(C)(COP(=O)([O-])OP(=O)([O-])OC[C@H]1O[C@@H](N2C=NC3=C2N=CN=C3N)[C@H](O)[C@@H]1OP(=O)([O-])[O-])[C@@H](O)C(=O)NCCC(=O)NCCS
- 2-Methyl-3-Oxo-Valeryl Coenzyme A (MNXM744417; biggM:2m3ovcoa), C27H40N7O18P3S, charge -4, SMILES CCC(=O)C(C)C(=O)SCCNC(=O)CCNC(=O)C(O)C(C)(C)COP(=O)([O-])OP(=O)([O-])OCC1OC(N2C=NC3=C2N=CN=C3N)C(O)C1OP(=O)([O-])[O-]

The same reaction in each source database:
- BiGG: Coenzyme A + 2-Methyl-3-Oxo-Valeryl Coenzyme A = 2 Propanoyl-CoA
- VMH: 2 Propanoyl-CoA => Coenzyme A + 2-Methyl-3-Oxo-Valeryl Coenzyme A

Names: Formation of 2-Methyl-3-Oxo-Valeryl Coa

Source identifiers: BiGG 2M3OVCOAm, VMH 2M3OVCOAm
MetaNetX MNXR153888
